Carnitine metabolism in Salmonella paratyphi C (strain RKS4594)

Class: Amine and polyamine metabolism

Member: Crotonobetainyl-CoA reductase, gene caiA (SPC_0078), UniProt C0Q4L5, EC 1.3.8.13
  4-(trimethylamino)butanoyl-CoA + oxidized [electron-transfer flavoprotein] + H(+) = crotonobetainyl-CoA + reduced [electron-transfer flavoprotein] [RHEA:51584]
  Cofactors: FAD
  Location: Cytoplasm
  Function: Catalyzes the reduction of crotonobetainyl-CoA to gamma-butyrobetainyl-CoA.
  Evidence for the pathway: by sequence model
Member: Crotonobetaine/carnitine--CoA ligase, gene caiC (SPC_0076), UniProt C0Q4L3, EC 6.2.1.48
  4-(trimethylamino)butanoate + ATP + CoA = 4-(trimethylamino)butanoyl-CoA + AMP + diphosphate [RHEA:55960]
  crotonobetaine + ATP + CoA = crotonobetainyl-CoA + AMP + diphosphate [RHEA:30079]
  (R)-carnitine + ATP + CoA = (R)-carnitinyl-CoA + AMP + diphosphate [RHEA:28514]
  Evidence for the pathway: by sequence model
Member: Carnitinyl-CoA dehydratase, gene caiD (SPC_0075), UniProt C0Q4L2, EC 4.2.1.149
  (R)-carnitinyl-CoA = crotonobetainyl-CoA + H2O [RHEA:28338]
  Function: Catalyzes the reversible dehydration of L-carnitinyl-CoA to crotonobetainyl-CoA.
  Evidence for the pathway: by sequence model
Member: Carnitine operon protein CaiE, gene caiE (SPC_0074), UniProt C0Q4L1
  Function: Overproduction of CaiE stimulates the activity of CaiB and CaiD.
  Evidence for the pathway: by sequence model
Member: L-carnitine/gamma-butyrobetaine antiporter, gene caiT (SPC_0079), UniProt C0Q4L6
  4-(trimethylamino)butanoate(in) + (R)-carnitine(out) = 4-(trimethylamino)butanoate(out) + (R)-carnitine(in) [RHEA:29427]
  Location: Cell inner membrane; Multi-pass membrane protein
  Function: Catalyzes the exchange of L-carnitine for gamma-butyrobetaine.
  Evidence for the pathway: by sequence model
